Regulon: LiuQ regulon
Organism: Burkholderia glumae BGR1
Source: RegPrecise 3
Regulator type: Transcription factor
Regulation mode: repressor
Size: 5 genes in 2 operons
Method: comparative genomics reconstruction; positions are relative to the first gene's start codon
Biological process: Branched-chain amino acid degradation
Regulator family: TetR
Regulator locus tag: bglu_2g11310
Regulog: LiuQ - Burkholderia

Regulated operons:
- liuQ. Sites: CTGAGTTTTGCTCAG at -175 (score 5); TTGAGTGACACTCAA at -74 (score 5.6). Genes: liuQ (bglu_2g11310): Predicted transcriptional regulator LiuQ of leucine degradation pathway, TetR family.
- liuA-liuB-liuC-liuD. Sites: TTGAGTGTCACTCAA at -172 (score 5.6); CTGAGCAAAACTCAG at -71 (score 5). Genes: liuA (bglu_2g11300): Isovaleryl-CoA dehydrogenase (EC 1.3.99.10); Acyl-CoA dehydrogenase, short-chain specific (EC 1.3.99.2); liuB (bglu_2g11290): Methylcrotonyl-CoA carboxylase carboxyl transferase subunit (EC 6.4.1.4); liuC (bglu_2g11280): Methylglutaconyl-CoA hydratase (EC 4.2.1.18); liuD (bglu_2g11270): Methylcrotonyl-CoA carboxylase biotin-containing subunit (EC 6.4.1.4).
